Regulon: Fur regulon
Species: Aeromonas hydrophila subsp. hydrophila ATCC 7966
Database: RegPrecise 3
Biological process: Iron homeostasis
Effector: Iron ion, (Fe2+)
Regulator family: FUR
Regulator locus tag: AHA_1530
Regulog: Fur - Psychromonadaceae/Aeromonadales
Regulator type: Transcription factor
Regulation mode: repressor (activator)
Size: 54 genes in 24 operons
Method: comparative genomics reconstruction; positions are relative to the first gene's start codon

Regulated operons:
Operon AHA_1970-fstC-AHA_1968-AHA_1967-fecE
  Site: AAATAAAAATGATTACCATTT at 109 (score 5.7)
  AHA_1970: hypothetical protein
  fstC (AHA_1969): Colicin I receptor precursor
  AHA_1968: ABC-type Fe3+-siderophore transport system, permease component
  AHA_1967: ABC-type Fe3+-siderophore transport system, permease component
  fecE (AHA_1966): Iron(III) dicitrate transport ATP-binding protein FecE (TC 3.A.1.14.1)
Operon Ping_1736-AHA_0970-AHA_0969
  Sites: TATTGAGAACTGTTATCAAAC at -178 (score 4.8); TAAACGGAATCATTCTCATTT at -119 (score 4.7)
  Ping_1736 (AHA_0971): Uncharacterized iron-regulated protein
  AHA_0970: Isochorismatase (EC 3.3.2.1)
  AHA_0969: hypothetical protein
Operon AHA_3963
  Site: TAATGAGATTAATTATCATTT at -189 (score 6)
  AHA_3963: TonB-dependent receptor; Outer membrane receptor for ferrienterochelin and colicins
Operon tonB1-exbB1-exbD1
  Site: GATTGATAATGGTTGTTGTTT at -123 (score 4.6)
  tonB1 (AHA_1987): Ferric siderophore transport system, periplasmic binding protein TonB
  exbB1 (AHA_1986): Biopolymer transport protein ExbB
  exbD1 (AHA_1985): Biopolymer transport protein ExbD
Operon AHA_1982
  Site: TATTGATAGTGGTTATCATTT at -42 (score 5.3)
  AHA_1982: Radical SAM family protein HutW, similar to coproporphyrinogen III oxidase, oxygen-independent, associated with heme uptake
Operon feoA-feoB-feoC
  Site: AAAAGAGAATTATTATTGTTT at -38 (score 5)
  feoA (AHA_2744): Ferrous iron transport protein A
  feoB (AHA_2743): Ferrous iron transport protein B
  feoC (AHA_2742): Ferrous iron transport protein C
Operon AHA_1964
  Site: AAATGACAATTCTTATCATTT at -93 (score 5.8)
  AHA_1964: Iron(III) dicitrate transport system, periplasmic iron-binding protein FecB (TC 3.A.1.14.1)
Operon AHA_1965
  Site: AAATGATAAGAATTGTCATTT at -84 (score 5.8)
  AHA_1965: 4'-phosphopantetheinyl transferase entD (EC 2.7.8.-)
Operon AHA_0461
  Site: TAATGAAAATCAATATCATTA at -112 (score 5.8)
  AHA_0461: Ferrichrome-iron receptor
Operon AHA_2992
  Site: AATTGATAATAATTTTCATTT at -60 (score 6.3)
  AHA_2992: iron-chelator utilization protein
Operon AHA_2479-AHA_2478-AHA_2477-AHA_2476-AHA_2475
  Site: AACTGATAATCATTATCATTT at -44 (score 6)
  AHA_2479: Isochorismate synthase (EC 5.4.4.2)
  AHA_2478: 2,3-dihydroxybenzoate-AMP ligase (EC 2.7.7.58)
  AHA_2477: Isochorismatase (EC 3.3.2.1) of siderophore biosynthesis
  AHA_2476: Enterobactin synthetase component F (EC 2.7.7.-)
  AHA_2475: 2,3-dihydro-2,3-dihydroxybenzoate dehydrogenase (EC 1.3.1.28)
Operon mntH
  Site: AATTGATAATAATTATCATTT at -46 (score 6.3)
  mntH (AHA_0709): Manganese transport protein MntH
Operon hutB-hutC-hutD
  Site: AATTGATAATCGCTTTCATTC at -92 (score 5)
  hutB (AHA_0966): Hemin ABC transport system, periplasmic component
  hutC (AHA_0965): Hemin ABC transporter, permease protein
  hutD (AHA_0964): Hemin ABC transporter, ATP-binding protein
Operon hutX-hutZ
  Site: GAATGAAAGCGATTATCAATT at -97 (score 5)
  hutX (AHA_0967): Putative heme iron utilization protein
  hutZ (AHA_0968): Pyridoxamine 5'-phosphate oxidase-related putative heme iron utilization protein # hutZ
Operon AHA_4275-fhuB-fhuC-fhuD-fhuE
  Site: AGATGCAAATGATTAGCAATT at -134 (score 5.3)
  AHA_4275: Ferric hydroxamate outer membrane receptor FhuA
  fhuB (AHA_4276): ABC transporter ATP-binding protein YojI
  fhuC (AHA_4277): Ferric hydroxamate ABC transporter (TC 3.A.1.14.3), ATP-binding protein FhuC
  fhuD (AHA_4278): Ferric hydroxamate ABC transporter (TC 3.A.1.14.3), periplasmic substrate binding protein FhuD
  fhuE (AHA_4279): Ferric hydroxamate ABC transporter (TC 3.A.1.14.3), permease component FhuB
Operon COG3205
  Site: AGATGAGAATAGTTTTCATTT at -70 (score 6.1)
  COG3205 (AHA_3578): Predicted membrane protein
Operon AHA_2544
  Site: AATTGATAACTCTTTTCATTA at -80 (score 5.5)
  AHA_2544: hypothetical protein
Operon AHA_2481
  Site: TAATGCACACCATTCTCATTT at -71 (score 5.1)
  AHA_2481: hypothetical protein
Operon PE36_02307-AHA_4251-exbB2-exbD2-tonB2-PE36_02282
  Site: CAATGAGAATAGTTATCATTG at -59 (score 5.4)
  PE36_02307 (AHA_4252): TonB system biopolymer transport component; Chromosome segregation ATPase
  AHA_4251: TonB system biopolymer transport component
  exbB2 (AHA_4250): Ferric siderophore transport system, biopolymer transport protein ExbB
  exbD2 (AHA_4249): Ferric siderophore transport system, biopolymer transport protein ExbD
  tonB2 (AHA_4248): Ferric siderophore transport system, periplasmic binding protein TonB
  PE36_02282 (AHA_4247): TPR domain protein, putative component of TonB system
Operon hemC-hemD-hemX-hemY
  Site: TAATAAAAATCATTTTCAGCG at -105 (score 4.8)
  hemC (AHA_0469): Porphobilinogen deaminase (EC 2.5.1.61)
  hemD (AHA_0468): Uroporphyrinogen-III synthase (EC 4.2.1.75)
  hemX (AHA_0467): uroporphyrin-III C-methyltransferase HemX
  hemY (AHA_0466): HemY protein
Operon AHA_1953-AHA_1954
  Site: AAATGAGATTTGTTACTATTC at -43 (score 4.9)
  AHA_1953: Ferrichrome-iron receptor
  AHA_1954: Hypothetical protein in aerobactin uptake cluster
Operon hutR
  Sites: AAATGAGAATGATTCCGTTTA at -90 (score 4.7); GTTTGATAACAGTTCTCAATA at -31 (score 4.8)
  hutR (AHA_0972): TonB-dependent heme receptor HutR
Operon hutR
  Sites: AAATGATAATGATTATCAATC at -88 (score 5.9); AAATAATAATTATTCTCAATA at -20 (score 5.8)
  hutR (AHA_1663): TonB-dependent heme receptor HutR
Operon AHA_0514
  Site: AAATAATAATTATTATCATTT at -90 (score 6.2)
  AHA_0514: FOG: TPR repeat
